plakophilin 4
KEGG ortholog K29088
Symbol: PKP4
